# STRADA
Organism: Homo sapiens
Identifier: Q7RTN6
Protein name: STE20-related kinase adapter protein alpha

Regulation collected from pathway and interaction resources:
- STK11 (Serine/threonine-protein kinase STK11) activates STRADA [HINT, HPRD, HPRD-phos, IntAct, Lit-BM-17, PhosphoPoint, PhosphoSite, SIGNOR, SPIKE, Wang, dbPTM, iPTMnet; PMID 12805220, 14676191, 19513107, 19892943, 20562859, 21860411, 25852190, 26479318, 32707033, 33961781, 34591612, 35271311, 15733851, 25241761, 15561763]
- TAL1 (T-cell acute lymphocytic leukemia protein 1) induces transcription of STRADA [HTRI, HTRIdb, DoRothEA confidence D; PMID 20028976]
- Phosphorylation at Thr271 by STK11 [HPRD, KEA; PMID 12805220]
- Phosphorylation at Thr292 by STK11 [HPRD, KEA; PMID 12805220]
- Phosphorylation at Thr329 by STK11 [HPRD, KEA, PhosphoSite, SIGNOR, dbPTM; PMID 12805220]
- Phosphorylation at Thr361 by STK11 [HPRD, KEA; PMID 12805220]
- Phosphorylation at Thr382 by STK11 [HPRD, KEA; PMID 12805220]
- Phosphorylation at Thr419 by STK11 [HPRD, KEA, PhosphoSite, SIGNOR, dbPTM; PMID 12805220]

Intercellular roles and location: intracellular, receptor
SIGNOR pathways: AMPK Signaling